(11Z,14Z,17Z)-icosatrienoyl-lipid (cpd34025) in ModelSEED biochemistry

formula C20H33OR, charge 0; SMILES *C(=O)CCCCCCCCC/C=C\C/C=C\C/C=C\CC

Synonyms: a [glycerolipid]-(11Z,14Z,17Z)-icosatrienoate; an (11Z,14Z,17Z)-icosatrienoyl-containing glycerolipid

MetaCyc CPD-17352; ChEBI 88253

Formed in:
- H+ + RH + (11Z,14Z,17Z)-icosa-11,14,17-trienoyl-CoA <=> CoA + (11Z,14Z,17Z)-icosatrienoyl-lipid (rxn42693)
Consumed in:
- O2 + 2 H+ + 2 FERROCYTOCHROME-B5 + (11Z,14Z,17Z)-icosatrienoyl-lipid <=> 2 H2O + 2 FERRICYTOCHROME-B5 + CPD-17281 (rxn48218)
- O2 + 2 H+ + (11Z,14Z,17Z)-icosatrienoyl-lipid + 2 Fe(II)-[cytochrome b5] <=> 2 H2O + CPD-17281 + 2 Fe(III)-[cytochrome b5] (rxn52350)